A KEGG ortholog group

[Reactions catalysed]
* Protein lysine + S-Adenosyl-L-methionine <=> Protein N6-methyl-L-lysine + S-Adenosyl-L-homocysteine (R03875)
* S-Adenosyl-L-methionine + Protein N6-methyl-L-lysine <=> S-Adenosyl-L-homocysteine + Protein N6,N6-dimethyl-L-lysine (R04866)
* S-Adenosyl-L-methionine + Protein N6,N6-dimethyl-L-lysine <=> S-Adenosyl-L-homocysteine + Protein N6,N6,N6-trimethyl-L-lysine (R04867)

[Pathways]
* Lysine degradation (map00310)
* Metabolic pathways (map01100)

[Diseases]
* Autosomal dominant intellectual developmental disorder (H00773)
* Luscan-Lumish syndrome (H02444)
* Rabin-Pappas syndrome (H03006)

[Functional classification]
* KEGG Orthology (KO) > Brite Hierarchies > Protein families: genetic information processing > Chromosome and associated proteins
* Enzymes > 2. Transferases > 2.1  Transferring one-carbon groups > 2.1.1  Methyltransferases > 2.1.1.359  this ortholog
* Chromosome and associated proteins > Eukaryotic type > Histone modification proteins > HMTs (histone methyltransferases) > HKMTs (histone lysine methyltransferases)

The ortholog described above: [histone H3]-lysine36 N-trimethyltransferase
KEGG ortholog K11423
Symbol: SETD2
EC: 2.1.1.359

[Genes in model organisms]
* Homo sapiens (human): SETD2
* Mus musculus (house mouse): Setd2
* Drosophila melanogaster (fruit fly): Set2
* Rattus norvegicus (rat): Setd2
* Danio rerio (zebrafish): setd2

[Cross-references]
* GO: 0046975

[References]
* Sun XJ et al. Identification and characterization of a novel human histone H3 lysine 36-specific methyltransferase. J Biol Chem 280:35261-71 (2005) doi:10.1074/jbc.M504012200
